Text mining of the figure suggests these Homo sapiens genes: TIAM1, PAK1, VAV2, ARAP3, RHOA, RAP1A, RAF1, AMH, CALM3, FOS, JUN, RHO, BDNF

Caption: KLF13 regulates cAMP signaling pathway genes in HT22 cells. We previously conducted an RNA sequencing analysis in the HT22-TR/TO-V5Klf13-1 cell line treated with or without doxycycline for 8 h to induce the V5Klf13 transgene (). We analyzed differentially regulated genes in the context of the Kyoto Encyclopedia Genes and Genomes signaling pathways. Shown is the core of the cAMP signaling pathway (KEGG:04024) overlayed with differential gene expression values for each gene with a p-value < 0.05. The color of the box for each gene represents the direction of change in mRNA levels (Log fold change – Log FC shown in the legend); i.e., boxes with dark blue indicate the largest decreases, while boxes with dark red indicate the largest increases in mRNA levels.
Paper: Krüppel-Like Factors 9 and 13 Block Axon Growth by Transcriptional Repression of Key Components of the cAMP Signaling Pathway. José Ávila-Mendoza, et al. Front Mol Neurosci. 2020;13:602638. PMC7689098, FIGURE 2
Pathway figure: KLF13 regulates cAMP signaling pathway genes in HT22 cells
